Regulon: PA2588 regulon
Organism: Pseudomonas aeruginosa PAO1
Source: Abasy Atlas
Regulator gene: transcriptional regulator

Targets (10):
- PA4340, hypothetical protein: strong evidence
- PA3854, GIY-YIG nuclease superfamily protein: strong evidence
- PA0845, neutral ceramidase: strong evidence
- PA4676, carbonic anhydrase: strong evidence
- tilS (PA3638), hypothetical protein: strong evidence
- PA2588, transcriptional regulator: strong evidence
- PA1333, hypothetical protein: strong evidence
- lpdV (PA2250), dihydrolipoamide dehydrogenase: strong evidence
- mutY (PA5147), A / G specific adenine glycosylase: strong evidence
- amiR (PA3363), aliphatic amidase regulator: strong evidence
